vitamin E biosynthesis (tocopherols)

Organism: Arabidopsis thaliana
Source: AraCyc 15.0

Reaction steps:
1. 4-hydroxyphenylpyruvate + oxygen => CO2 + homogentisate (EC 1.13.11.27; 4-HYDROXYPHENYLPYRUVATE-DIOXYGENASE-RXN)
   enzyme: 4-hydroxyphenylpyruvate dioxygenase, encoded by PDS1 (AT1G06570.1); cofactors: Fe2+, L-ascorbate; located in cytosol; evidence: experimental, PMID 10198110, 10858299, 9701587. Note: The Km for 4-Hydroxyphenylpyruvate is 5-8 uM. The optimum pH is between 6.5 and 7.5. The enzyme activity requires ascorbate[PMID 10198110].   Kinetic study with purified carrot HPPD shows that diketonitrile of isoxaflutole is a competitive inhibitor. It binds to HPPD irreversibly. Non-heme ferrous iron is required for the enzyme activity, as well as for inhibitor binding[PMID 10858299].
2. H+ + homogentisate + phytyl diphosphate => 2-methyl-6-phytyl-1,4-benzoquinol + CO2 + diphosphate (EC 2.5.1.115; RXN-2541)
   enzyme: homogentisate phytyltransferase, encoded by HPT1 (AT2G18950.1); located in chloroplast; evidence: experimental, PMID 15155886, 11706191
3. S-adenosyl-L-methionine + 2-methyl-6-phytyl-1,4-benzoquinol => H+ + 2,3-dimethyl-6-phytyl-1,4-benzoquinol + S-adenosyl-L-homocysteine (EC 2.1.1.295; RXN-2542)
   enzyme: 2-methyl-6-solanyl-1,4-benzoquinone methyltransferase, encoded by VTE3 + VTE3 (AT3G63410.1); located in chloroplast; evidence: experimental, PMID 14508009
4. 2,3-dimethyl-6-phytyl-1,4-benzoquinol => γ-tocopherol (EC 5.5.1.24; RXN-2543)
   enzyme: 2,3-dimethyl-6-phytyl-1,4-benzoquinone cyclase, encoded by VTE1 + vte1 (AT4G32770.1); located in chloroplast; evidence: experimental, PMID 12213958
5. S-adenosyl-L-methionine + γ-tocopherol => H+ + S-adenosyl-L-homocysteine + α-tocopherol (EC 2.1.1.95; TOCOPHEROL-O-METHYLTRANSFERASE-RXN)
   enzyme: gamma-tocopherol methyltransferase, encoded by G-TMT + G-TMT (AT1G64970.1); Km S-adenosyl-L-methionine 5.2 µM, γ-tocopherol 5.4 µM; located in chloroplast; evidence: experimental, PMID 12492478
   enzyme: γ-tocopherol methyltransferase, encoded by AT3G23300.1; evidence: computational
6. 2-methyl-6-phytyl-1,4-benzoquinol => δ-tocopherol (EC 5.5.1.24; RXN-2561)
   enzyme: 2-methyl-6-phytyl-1,4-benzoquinone cyclase, encoded by VTE1 + vte1 (AT4G32770.1); located in chloroplast; evidence: experimental, PMID 12213958
   follows step 2
7. S-adenosyl-L-methionine + δ-tocopherol => H+ + β-tocopherol + S-adenosyl-L-homocysteine (EC 2.1.1.95; RXN-2562)
   enzyme: delta-tocopherol methyltransferase, encoded by G-TMT + G-TMT (AT1G64970.1); Km δ-tocopherol 3.3 µM; located in chloroplast; evidence: experimental, PMID 12492478
   enzyme: δ-tocopherol methyltransferase, encoded by AT3G23300.1; evidence: computational

Genes (6): PDS1, HPT1, APG1, VTE1, G-TMT, AT3G23300

Identifier: PWY-1422
Synonyms: tocopherol biosynthesis
Pathway class: Vitamin Biosynthesis; Quinol and Quinone Biosynthesis
Evidence: experimental
References: PMID 14508009, 12213958

Summary:
Vitamin E refers to a collection of tocopherols including alpha-, beta-, gamma-, and delta-tocopherols which differ only in the number and position of methyl groups on the chromanol ring. Tocopherols are essential dietary components for humans and animals and act primarily as antioxidants. As for plants, they are proposed to be involved in the protection of chloroplast lipids and chlorophylls against oxidative damages. Alpha-tocopherol has been shown with the highest vitamin E activity. Tocopherols are synthesized only by photosynthetic organisms. Genes of all the pathway enzymes have been cloned from Arabidopsis.
